Pentose phosphate pathway in Xanthomonas oryzae
Subsystem of Konduru2020 - Genome-scale metabolic reconstruction and in silico analysis of rice leaf blight pathogen, Xanthomonas oryzae (BioModels MODEL1912100001), a genome-scale metabolic model of Xanthomonas oryzae. It holds 15 reactions and 16 genes.

1. DRBK, EC 2.7.1.15
   ATP + D-Ribose → ADP + H+ + alpha-D-Ribose 5-phosphate  (cytosol or cell or cytosol)
   Genes: XOO3785

2. Phosphoribosylpyrophosphate synthetase, EC 2.7.6.1
   ATP + alpha-D-Ribose 5-phosphate ⇌ AMP + H+ + 5-Phospho-alpha-D-ribose 1-diphosphate  (cytosol or cell or cytosol)
   Genes: XOO3603

3. Ribose-5-phosphate isomerase, EC 5.3.1.6
   alpha-D-Ribose 5-phosphate ⇌ D-Ribulose 5-phosphate  (cytosol or cell or cytosol)
   Genes: XOO0264 or XOO1127

4. Phosphogluconate dehydrogenase, EC 1.1.1.44
   6-Phospho-D-gluconate + NADP+ ⇌ CO2 + NADPH + D-Ribulose 5-phosphate  (cytosol or cell or cytosol)
   Genes: XOO3939

5. Ribulose 5-phosphate 3-epimerase, EC 5.1.3.1
   D-Ribulose 5-phosphate ⇌ D-Xylulose 5-phosphate  (cytosol or cell or cytosol)
   Genes: XOO4052

6. Transketolase, EC 2.2.1.1
   D-Erythrose 4-phosphate + D-Xylulose 5-phosphate ⇌ D-Fructose 6-phosphate + D-glyceraldehyde 3-phosphate  (cytosol or cell or cytosol)
   Genes: XOO1176

7. Transketolase, EC 2.2.1.1
   alpha-D-Ribose 5-phosphate + D-Xylulose 5-phosphate ⇌ D-glyceraldehyde 3-phosphate + Sedoheptulose 7-phosphate  (cytosol or cell or cytosol)
   Genes: XOO1176

8. Transaldolase, EC 2.2.1.2
   D-glyceraldehyde 3-phosphate + Sedoheptulose 7-phosphate → D-Erythrose 4-phosphate + D-Fructose 6-phosphate  (cytosol or cell or cytosol)
   Genes: XOO3649

9. 2-dehydro-3-deoxygluconokinase, EC 2.7.1.45
   2-Dehydro-3-deoxy-D-gluconate + ATP → 2-Dehydro-3-deoxy-D-gluconate 6-phosphate + ADP + H+  (cytosol or cell or cytosol)
   Genes: XOO0028

10. 2-dehydro-3-deoxy-phosphogluconate aldolase, EC 4.1.2.14
   2-Dehydro-3-deoxy-D-gluconate 6-phosphate → D-glyceraldehyde 3-phosphate + Pyruvate  (cytosol or cell or cytosol)
   Genes: XOO2319

11. Gluconokinase, EC 2.7.1.12
   ATP + D-Gluconate → 6-Phospho-D-gluconate + ADP + H+  (cytosol or cell or cytosol)
   Genes: XOO0332

12. 6-phosphogluconate dehydratase, EC 4.2.1.12
   6-Phospho-D-gluconate → 2-Dehydro-3-deoxy-D-gluconate 6-phosphate + H2O  (cytosol or cell or cytosol)
   Genes: XOO2317

13. GLCNOR_D, EC 1.1.1.215
   D-Gluconate + NADP+ → 2-Dehydro-D-gluconate + H+ + NADPH  (cytosol or cell or cytosol)
   Genes: XOO3260

14. Beta-D-Glucose-6-phosphate NADP+ 1-oxoreductase, EC 1.1.1.49
   beta-D-glucose 6-phosphate + NADP+ ⇌ 6-phospho-D-glucono-1,5-lactone + H+ + NADPH  (cytosol or cell or cytosol)
   Genes: XOO0467 or XOO2314

15. 6-phosphogluconolactonase, EC 3.1.1.31
   6-phospho-D-glucono-1,5-lactone + H2O → 6-Phospho-D-gluconate + H+  (cytosol or cell or cytosol)
   Genes: XOO2316

Genes: XOO3603, XOO3785, XOO0264, XOO1127, XOO1176, XOO3939, XOO4052, XOO0028, XOO0332, XOO3260, XOO3649, XOO2316, XOO2317, XOO0467, XOO2314, XOO2319